Organism: Rickettsia akari (strain Hartford)

Sub-pathway: dUMP from dCTP (dUTP route)
Step 1 of 2: dCTP deaminase, gene dcd (A1C_00540), UniProt A8GM16, EC 3.5.4.13
  dCTP + H2O + H(+) = dUTP + NH4(+) [RHEA:22680]
  Function: Catalyzes the deamination of dCTP to dUTP.
  Evidence for the pathway: by sequence model
Step 2 of 2: Deoxyuridine 5'-triphosphate nucleotidohydrolase, gene dut (A1C_02980), UniProt A8GNB1, EC 3.6.1.23
  dUTP + H2O = dUMP + diphosphate + H(+) [RHEA:10248]
  Cofactors: Mg(2+)
  Function: This enzyme is involved in nucleotide metabolism: it produces dUMP, the immediate precursor of thymidine nucleotides and it decreases the intracellular concentration of dUTP so that uracil cannot be incorporated into DNA.
  Evidence for the pathway: by sequence model

Pathway: dUMP biosynthesis (pyrimidine metabolism) in Rickettsia akari (strain Hartford).
